GFPT1 (Homo sapiens): relations recorded in HumanCyc
These relations were computed from reaction records, so a cited paper may support only one of the underlying steps.

GFPT1 catalyses a step that follows the step catalysed by FBP1 [PMID 1460020, 8387495, 9382095, 9678974, 10198162, 11842094 and 1 more]; FBP2 [PMID 1460020, 9382095, 9678974, 10198162, 11842094, 21310273]; GLUL [PMID 1460020, 8551033, 9359847, 10198162, 11842094, 16267323 and 2 more]; GNPDA1 [PMID 1460020, 9438414, 9714720, 10198162, 11842094, 12616532 and 2 more]; GNPDA2 [PMID 1460020, 9438414, 9714720, 10198162, 11842094, 12616532 and 2 more]; MPI [PMID 1460020, 10198162, 11842094]; PFKFB1 [PMID 1460020, 7574501, 8119488, 10198162, 10329961, 11029283 and 8 more]; PFKFB2 [PMID 1460020, 10198162, 11069105, 11842094]; PFKFB3 [PMID 1460020, 10198162, 11842094, 17499765]; PFKFB4 [PMID 1460020, 8830046, 10198162, 11842094]; SLC38A1 [PMID 1460020, 10198162, 10747860, 10891391, 10930503, 11325958 and 3 more]; SLC38A5 [PMID 1460020, 10198162, 10823827, 11842094, 12845534]; SLC3A2 [PMID 1460020, 10198162, 10734121, 10863037, 11546643, 11842094 and 2 more]; SLC7A6 [PMID 1460020, 10198162, 11546643, 11842094, 14770309, 14770310 and 1 more]; TALDO1 [PMID 1460020, 8300619, 10198162, 10869557, 11283793, 11842094 and 1 more]; TIGAR [PMID 1460020, 7574501, 8119488, 10198162, 10329961, 11029283 and 7 more]; TKT [PMID 1460020, 8419340, 9357955, 10198162, 11842094, 21310273]; TKTL1 [PMID 11842094]; TKTL2 [PMID 1460020, 10198162, 11842094].
GFPT1 catalyses a step that precedes the step catalysed by ABAT [PMID 11842094]; EARS2 [PMID 11842094]; EPRS1 [PMID 1460020, 8188258, 10198162, 11842094, 21310273]; FPGS [PMID 1409616, 1460020, 8662720, 10198162, 10777604, 11842094 and 1 more]; GAD1 [PMID 1460020, 1924293, 8088791, 10198162, 10673368, 11842094 and 4 more]; GAD2 [PMID 1460020, 1924293, 8088791, 10198162, 10673368, 11842094 and 4 more]; GCLC [PMID 1460020, 7826375, 9675072, 10198162, 10515893, 10733484 and 4 more]; GCLM [PMID 1460020, 7826375, 9675072, 10198162, 10515893, 10733484 and 4 more]; GLUL [PMID 1460020, 8551033, 9359847, 10198162, 11842094, 16267323 and 3 more]; GNPDA1 [PMID 1460020, 9438414, 9714720, 10198162, 11842094, 12616532 and 2 more]; GNPDA2 [PMID 1460020, 9438414, 9714720, 10198162, 11842094, 12616532 and 2 more]; GOT1 [PMID 1460020, 2225456, 3346220, 6930651, 7113743, 7460273 and 4 more]; GOT1L1 [PMID 11842094]; GPT [PMID 1460020, 1931970, 9119391, 10198162, 11842094, 11863375 and 1 more]; GPT2 [PMID 1460020, 10198162, 11842094, 11863375]; NAGS [PMID 7126172, 11842094]; PSAT1 [PMID 1460020, 10198162, 11842094, 12633500, 21310273]; RIMKLA [PMID 1460020, 10198162, 11842094, 20657015, 21310273, 21454531 and 1 more]; SLC17A6 [PMID 1460020, 8632143, 10198162, 11432869, 11698620, 11842094 and 4 more]; SLC17A7 [PMID 1460020, 8632143, 10198162, 11001057, 11432869, 11698620 and 6 more]; SLC17A8 [PMID 1460020, 8632143, 10198162, 11432869, 11698620, 11842094 and 5 more]; SLC3A2 [PMID 1460020, 7358676, 10198162, 11417227, 11842094, 14770310 and 2 more]; SLC7A11 [PMID 1460020, 7358676, 10198162, 11417227, 11842094, 14770310 and 2 more].